NR1I3
Organism: Homo sapiens
Identifier: Q14994
Protein name: Nuclear receptor subfamily 1 group I member 3

Regulation collected from pathway and interaction resources:
RXRA (Retinoic acid receptor RXR-alpha) activates NR1I3 [BioGRID, HINT, HPRD, SignaLink3; PMID 12130689, 8114692, 15610735, 15888456, 19682433, 11027630, 23331499]
NR0B2 (Nuclear receptor subfamily 0 group B member 2) activates (majority of sources) or inhibits NR1I3 [HPRD, SIGNOR, SignaLink3; PMID 14963109, 8650544, 9773978, 15000748, 23331499]
PRKCA (Protein kinase C alpha type) acts on NR1I3 [PhosphoSite, iPTMnet; PMID 19858220, 21873423, 28265001, 29133527]
Signalling regulators without a cited paper, each activates NR1I3: NR3C1 [Wang]
NR3C1 (Glucocorticoid receptor) induces transcription of NR1I3 [DoRothEA-A, FANTOM4, GEREDB, HTRI, HTRIdb, DoRothEA confidence A; PMID 12511605, 15382119, 16608920, 19630272]
ELK1 (ETS domain-containing protein Elk-1) induces transcription of NR1I3 [NTNU.Curated; PMID 19302787]
RARA (Retinoic acid receptor alpha) induces transcription of NR1I3 [DoRothEA-A, HTRI, HTRIdb, TRRUST, DoRothEA confidence A; PMID 20211151]
SRF (Serum response factor) induces transcription of NR1I3 [NTNU.Curated; PMID 8455631]
Small molecules without a cited paper, each acts on NR1I3: 148124, 5329102 [CancerDrugsDB]
Phosphorylation at Thr38 by PRKCA [PhosphoSite]
Binding partners, no direction known: CHD9 [HPRD, SPIKE; PMID 16554032, 17145710]; NCOA1 [HINT, HPRD, Lit-BM-17; PMID 15610735, 33961781, 15572376, 15604093, 26186194]; PSMC5 [HINT, Lit-BM-17; PMID 8603043, 15604093]

Intercellular roles and location: intracellular
SignaLink pathways: Nuclear hormone receptor